Organism: Homo sapiens
Source: UniProt keyword, keyword

Members (83):
1. AAAS, ABRA, AHCTF1, BICD2, CETN2, CETN3, CHCHD4, DNAJC15, DNAJC19, ENY2, GLE1, MCM3AP, MVP, MX2, NDC1, NPIPA1, NUP107, NUP133, NUP153, NUP155, NUP160, NUP188, NUP205, NUP210, NUP214, NUP35, NUP37, NUP42, NUP43, NUP50, NUP54, NUP58, NUP62, NUP85, NUP88, NUP93, NUP98, NUTF2, NXF1, PAM16, PARP11, PCID2, PEX13, PEX14, PEX5, POM121, POM121B, POM121C, RANBP17, RANBP2
2. RRBP1, SEC13, SEC61A1, SEC61A2, SEC61B, SEC61G, SEC62, SEH1L, SENP2, SERP1, SIL1, TIMM10, TIMM10B, TIMM13, TIMM17A, TIMM17B, TIMM21, TIMM22, TIMM23, TIMM23B, TIMM29, TIMM44, TIMM50, TIMM8A, TIMM8B, TIMM9, TNKS, TOMM22, TPR, TRAM1, TRAM1L1, TRAM2, ZMAT3

Category: Translocation